MNXR120356: reaction in the MetaNetX namespace

Reaction: diphosphate + O-(S-L-2-aminoadipylpantetheine-4'-phosphoryl)-L-serine residue + AMP = L-2-aminoadipate + a holo-[LYS2 L-2-aminoadipyl-carrier-protein] + ATP
Mass and charge balanced.
Compounds:
- diphosphate (MNXM11; chebi:33019), HO7P2, charge -3, SMILES [H]OP(=O)([O-])OP(=O)([O-])[O-]
- O-(S-L-2-aminoadipylpantetheine-4'-phosphoryl)-L-serine residue (MNXM146205; chebi:87131), C20H34N4O11PS*2, charge -1, SMILES [*]N[C@@H](COP(=O)([O-])OCC(C)(C)[C@@H](O)C(=O)NCCC(=O)NCCSC(=O)CCC[C@H]([NH3+])C(=O)[O-])C([*])=O
- AMP (MNXM728294; chebi:456215), C10H12N5O7P, charge -2, SMILES NC1=NC=NC2=C1N=CN2[C@@H]1O[C@H](COP(=O)([O-])[O-])[C@@H](O)[C@H]1O
- L-2-aminoadipate (MNXM1368894; chebi:58672), C6H10NO4, charge -1, SMILES [NH3+][C@@H](CCCC(=O)[O-])C(=O)[O-]
- a holo-[LYS2 L-2-aminoadipyl-carrier-protein] (MNXM147419; metacycM:Holo-LYS2-peptidyl-carrier-protein), C14H25N3O8PS*2, charge -1, SMILES [*]N[C@@H](COP(=O)([O-])OCC(C)(C)[C@@H](O)C(=O)NCCC(=O)NCCS)C([*])=O
- ATP (MNXM3; chebi:30616), C10H12N5O13P3, charge -4, SMILES NC1=NC=NC2=C1N=CN2[C@@H]1O[C@H](COP(=O)([O-])OP(=O)([O-])OP(=O)([O-])[O-])[C@@H](O)[C@H]1O

The same reaction in each source database:
- MetaCyc RXN-16757: ATP + L-2-aminoadipate + a holo-[LYS2 L-2-aminoadipyl-carrier-protein] => AMP + diphosphate + an L-2-aminoadipyl-[LYS2 L-2-aminoadipyl-carrier-protein]
